Relations of Homo sapiens ZNF148 in Comparative Toxicogenomics Database, through Pathway Commons
Gene-to-gene relations here were derived automatically, often by joining two papers through a shared chemical. They need not mean that one gene acts on the other.

ZNF148 has its expression controlled by INS [PMID 28628672]; NOG [PMID 27188386].
ZNF148 is affected by 17beta-estradiol [PMID 12154049]; 3-isobutyl-1-methyl-7H-xanthine [PMID 28628672]; 4,4'-sulfonyldiphenol [PMID 28628672]; CGP 52608 [PMID 28238834]; FR900359 [PMID 37730182]; Resveratrol [PMID 12154049]; Selenium [PMID 19244175]; Vitamin E [PMID 19244175]; afimoxifene [PMID 12154049]; all-trans-retinoic acid [PMID 15498508]; aristolochic acid A [PMID 33212167]; atrazine [PMID 22378314]; benzo[a]pyrene [PMID 27901495]; benzo[a]pyrene diol epoxide I [PMID 19150397, 20018196]; bisphenol A [PMID 33376534]; butanal [PMID 26079696]; copper(II) sulfate [PMID 19549813]; coumarin [PMID 35688186]; dexamethasone [PMID 28628672]; disodium selenite [PMID 18175754]; dorsomorphin [PMID 27188386]; doxorubicin [PMID 29803840]; entinostat [PMID 26272509, 27188386]; formaldehyde [PMID 20655997]; hydrogen peroxide [PMID 20044591].
ZNF148 is affected by indometacin [PMID 16984733, 28628672]; methylmercury chloride [PMID 28001369]; nickel atom [PMID 25583101]; ochratoxin A [PMID 30559759]; phenylmercury acetate [PMID 26272509, 27188386]; silicon dioxide [PMID 25895662]; tamibarotene [PMID 15498508]; testosterone enanthate [PMID 17440010]; trichostatin A [PMID 24935251]; valproic acid [PMID 23179753, 24383497, 24935251, 25192806, 25979313, 26272509 and 2 more].
ZNF148 is in a complex with RORA.